Phosphoadenosine Phosphosulfate
Danio rerio, Comparative Toxicogenomics Database, MeSH D010724

Interactions in context:
- [SULT1ST1 protein co-treated with Phosphoadenosine Phosphosulfate] affects the sulfation of 4-octylphenol (PMID 12943655)
- [SULT1ST2 protein co-treated with Phosphoadenosine Phosphosulfate] affects the sulfation of 4-nonylphenol (PMID 12943655)
- [SULT1ST2 protein co-treated with Phosphoadenosine Phosphosulfate] affects the sulfation of 4-octylphenol (PMID 12943655)
- [SULT1ST2 protein co-treated with Phosphoadenosine Phosphosulfate] affects the sulfation of bisphenol A (PMID 12943655)
- [SULT1ST2 protein co-treated with Phosphoadenosine Phosphosulfate] affects the sulfation of Diethylstilbestrol (PMID 12943655)
- [SULT1ST2 protein co-treated with Phosphoadenosine Phosphosulfate] affects the sulfation of Estradiol (PMID 12943655)
- [SULT1ST2 protein co-treated with Phosphoadenosine Phosphosulfate] affects the sulfation of Ethinyl Estradiol (PMID 12943655)
